Oxidative phosphorylation in Homo sapiens (part 1 of 3)
Subsystem of Recon3D, a genome-scale metabolic model of Homo sapiens. It holds 10 reactions and 101 genes.

reaction | equation | compartment | EC | gene rule | PMID
Inorganic diphosphatase | H2O + Diphosphate => H+ + 2 Phosphate | mitochondria | 3.6.1.1 | PPA2 or PPA2 or PPA2 or PPA2 | -
Glycerol 3 phosphate dehydrogenase  FAD   mitochondrial | FAD + Glycerol 3-phosphate => Dihydroxyacetone phosphate + FADH2 | mitochondria | 1.1.99.5, 1.1.5.3 | - | -
Complex II reaction for respiratory chain | FADH2 + Ubiquinone-10 => FAD + Ubiquinol-10 | mitochondria | - | (ETFDH and ETFB and ETFA) or (ETFB and ETFA) | -
Inorganic diphosphatase | H2O + Diphosphate => H+ + 2 Phosphate | cytosol | 3.6.1.1 | PPA1 or LHPP | -
ATP synthase (four protons for one ATP) | ADP [mitochondria] + 4 H+ [inner mitochondrial compartment] + Phosphate [mitochondria] => ATP [mitochondria] + H2O [mitochondria] + 3 H+ [mitochondria] | several | - | ((ATP5F1D and ATP5F1A and ATP5F1B and ATP5F1C and ATP5F1E) or (ATP5F1A and ATP5F1D and ATP5F1E and ATP5F1B and ATP5F1C) or (ATP5F1D and ATP5F1C and ATP5F1A and ATP5F1E and ATP5F1B) or (ATP5F1A and ATP5F1D and ATP5F1B and ATP5F1C and ATP5F1E) or (ATP5F1D and ATP5F1A and ATP5F1E and ATP5F1B and ATP5F1C) or (ATP5F1D and ATP5F1A and ATP5F1B and ATP5F1C and ATP5F1E) or (ATP5F1D and ATP5F1A and ATP5F1E and ATP5F1B and ATP5F1C) or (ATP5F1D and ATP5F1A and ATP5F1C and ATP5F1B and ATP5F1E) or (ATP5F1A and ATP5F1C and ATP5F1D and ATP5F1B and ATP5F1E) or (ATP5F1D and ATP5F1A and ATP5F1B and ATP5F1C and ATP5F1E) or (ATP5F1D and ATP5F1E and ATP5F1B and ATP5F1C and ATP5F1A) or (ATP5F1D and ATP5F1B and ATP5F1C and ATP5F1A and ATP5F1E) or (ATP5F1D and ATP5F1C and ATP5F1B and ATP5F1A and ATP5F1E) or (ATP5F1C and ATP5F1D and ATP5F1E and ATP5F1B and ATP5F1A) or (ATP5F1D and ATP5F1A and ATP5F1C and ATP5F1E and ATP5F1B) or (ATP5F1D and ATP5F1A and ATP5F1E and ATP5F1B and ATP5F1C) or (ATP5F1D and ATP5F1C and ATP5F1A and ATP5F1B and ATP5F1E) or (ATP5F1D and ATP5F1B and ATP5F1C and ATP5F1A and ATP5F1E) or (ATP5F1C and ATP5F1D and ATP5F1B and ATP5F1A and ATP5F1E) or (ATP5F1D and ATP5F1E and ATP5F1B and ATP5F1C and ATP5F1A) or (ATP5F1C and ATP5F1D and ATP5F1A and ATP5F1B and ATP5F1E) or (ATP5F1D and ATP5F1C and ATP5F1E and ATP5F1B and ATP5F1A) or (ATP5F1A and ATP5F1C and ATP5F1D and ATP5F1E and ATP5F1B) or (ATP5F1C and ATP5F1D and ATP5F1A and ATP5F1E and ATP5F1B)) and ((ATP5MG and NSF and ATP5PD and ATP5MF and ATP5PF and ATP5MC1 and ATP5ME and ATP5PB) or (ATP5MC3 and NSF and ATP5PB and ATP5PD and ATP5ME and ATP5MG and ATP5MF and ATP5PF) or (NSF and ATP5PB and ATP5PD and ATP5ME and ATP5MG and ATP5MC2 and ATP5MF and ATP5PF) or (ATP5MG and NSF and ATP5PD and ATP5PF and ATP5MF and ATP5MC3 and ATP5ME and ATP5PB) or (NSF and ATP5PB and ATP5PD and ATP5MC1 and ATP5ME and ATP5MG and ATP5MF and ATP5PF) or (ATP5MC3 and NSF and ATP5MF and ATP5PB and ATP5PD and ATP5ME and ATP5MG and ATP5PF) or (ATP5MG and NSF and ATP5PD and ATP5MF and ATP5PF and ATP5PB and ATP5MC3 and ATP5ME) or (ATP5MC3 and ATP5MG and NSF and ATP5PD and ATP5PB and ATP5MF and ATP5PF and ATP5ME) or (ATP5MG and NSF and ATP5PD and ATP5PB and ATP5PF and ATP5MF and ATP5MC3 and ATP5ME) or (NSF and ATP5MF and ATP5PD and ATP5PF and ATP5MC1 and ATP5ME and ATP5PB and ATP5MG) or (ATP5MG and ATP5MC2 and NSF and ATP5PD and ATP5PF and ATP5MF and ATP5ME and ATP5PB) or (ATP5MG and NSF and ATP5PD and ATP5MF and ATP5PB and ATP5PF and ATP5MC3 and ATP5ME) or (ATP5MG and NSF and ATP5MC1 and ATP5MF and ATP5PB and ATP5PD and ATP5PF and ATP5ME) or (ATP5MG and NSF and ATP5PD and ATP5MF and ATP5MC3 and ATP5PF and ATP5ME and ATP5PB) or (NSF and ATP5PD and ATP5ME and ATP5PB and ATP5MG and ATP5MF and ATP5PF and ATP5MC3) or (NSF and ATP5MF and ATP5PB and ATP5PD and ATP5MC1 and ATP5ME and ATP5MG and ATP5PF) or (ATP5MG and NSF and ATP5MC1 and ATP5PD and ATP5MF and ATP5PF and ATP5ME and ATP5PB) or (NSF and ATP5PD and ATP5ME and ATP5PB and ATP5MG and ATP5PF and ATP5MC3 and ATP5MF) or (NSF and ATP5MF and ATP5PD and ATP5ME and ATP5PB and ATP5MG and ATP5MC3 and ATP5PF) or (ATP5MG and ATP5MC2 and NSF and ATP5PD and ATP5MF and ATP5PB and ATP5PF and ATP5ME) or (NSF and ATP5PD and ATP5PF and ATP5ME and ATP5PB and ATP5MG and ATP5MC3 and ATP5MF) or (NSF and ATP5PF and ATP5PB and ATP5PD and ATP5ME and ATP5MG and ATP5MC2 and ATP5MF) or (ATP5MG and ATP5MC2 and NSF and ATP5PD and ATP5MF and ATP5PF and ATP5ME and ATP5PB) or (ATP5MC3 and NSF and ATP5PB and ATP5PD and ATP5ME and ATP5MG and ATP5MF and ATP5PF) or (ATP5MG and NSF and ATP5PD and ATP5PB and ATP5PF and ATP5MF and ATP5MC3 and ATP5ME) or (NSF and ATP5MF and ATP5PB and ATP5PD and ATP5ME and ATP5MG and ATP5MC2 and ATP5PF) or (NSF and ATP5PD and ATP5MC1 and ATP5ME and ATP5PB and ATP5MG and ATP5MF and ATP5PF) or (ATP5MC3 and ATP5MG and NSF and ATP5PD and ATP5MF and ATP5PB and ATP5PF and ATP5ME) or (ATP5MG and NSF and ATP5MC1 and ATP5MF and ATP5PD and ATP5PF and ATP5ME and ATP5PB) or (NSF and ATP5PB and ATP5PF and ATP5PD and ATP5MC1 and ATP5ME and ATP5MG and ATP5MF) or (NSF and ATP5MF and ATP5PB and ATP5PD and ATP5ME and ATP5MC3 and ATP5MG and ATP5PF) or (ATP5MG and ATP5MC2 and NSF and ATP5PD and ATP5MF and ATP5PB and ATP5PF and ATP5ME) or (ATP5MG and NSF and ATP5MC1 and ATP5PB and ATP5PD and ATP5MF and ATP5PF and ATP5ME) or (ATP5MG and NSF and ATP5PD and ATP5MC2 and ATP5PB and ATP5PF and ATP5MF and ATP5ME) or (ATP5MG and NSF and ATP5MC1 and ATP5PD and ATP5MF and ATP5PF and ATP5ME and ATP5PB) or (NSF and ATP5PD and ATP5ME and ATP5MC3 and ATP5PB and ATP5MG and ATP5MF and ATP5PF) or (ATP5MC2 and NSF and ATP5MF and ATP5PB and ATP5PD and ATP5ME and ATP5MG and ATP5PF) or (NSF and ATP5MF and ATP5PB and ATP5PD and ATP5ME and ATP5MG and ATP5MC3 and ATP5PF) or (ATP5MC3 and ATP5MG and NSF and ATP5PD and ATP5MF and ATP5PF and ATP5PB and ATP5ME) or (NSF and ATP5PB and ATP5PD and ATP5PF and ATP5ME and ATP5MG and ATP5MC3 and ATP5MF) or (ATP5MG and NSF and ATP5PD and ATP5PF and ATP5PB and ATP5MF and ATP5MC3 and ATP5ME) or (NSF and ATP5PB and ATP5PF and ATP5PD and ATP5ME and ATP5MC3 and ATP5MG and ATP5MF) or (NSF and ATP5PB and ATP5PD and ATP5ME and ATP5MC3 and ATP5MG and ATP5MF and ATP5PF) or (NSF and ATP5PF and ATP5PD and ATP5MC1 and ATP5ME and ATP5PB and ATP5MG and ATP5MF) or (ATP5MG and NSF and ATP5MC1 and ATP5PD and ATP5PB and ATP5PF and ATP5MF and ATP5ME) or (ATP5MG and NSF and ATP5PD and ATP5PB and ATP5PF and ATP5MF and ATP5MC1 and ATP5ME) or (ATP5MC3 and NSF and ATP5PB and ATP5PD and ATP5ME and ATP5MG and ATP5MF and ATP5PF) or (ATP5MG and NSF and ATP5PD and ATP5MF and ATP5PF and ATP5MC1 and ATP5ME and ATP5PB) or (ATP5MG and NSF and ATP5MC1 and ATP5PD and ATP5MF and ATP5PF and ATP5PB and ATP5ME) or (ATP5MG and NSF and ATP5PD and ATP5MF and ATP5PF and ATP5ME and ATP5MC3 and ATP5PB) or (ATP5MG and ATP5MC2 and NSF and ATP5PD and ATP5PB and ATP5PF and ATP5MF and ATP5ME) or (ATP5MG and ATP5MC2 and NSF and ATP5PD and ATP5PF and ATP5MF and ATP5PB and ATP5ME) or (ATP5MG and NSF and ATP5MC1 and ATP5PF and ATP5PB and ATP5PD and ATP5MF and ATP5ME) or (ATP5MG and NSF and ATP5MC1 and ATP5PD and ATP5PB and ATP5PF and ATP5MF and ATP5ME) or (ATP5MG and NSF and ATP5PD and ATP5MF and ATP5MC2 and ATP5PB and ATP5PF and ATP5ME) or (NSF and ATP5PB and ATP5PD and ATP5ME and ATP5MG and ATP5MF and ATP5PF and ATP5MC3) or (ATP5MG and NSF and ATP5MC1 and ATP5MF and ATP5PB and ATP5PD and ATP5PF and ATP5ME) or (ATP5MG and NSF and ATP5PD and ATP5PB and ATP5PF and ATP5MF and ATP5ME and ATP5MC3) or (ATP5MG and NSF and ATP5PD and ATP5MF and ATP5PF and ATP5PB and ATP5MC1 and ATP5ME) or (NSF and ATP5PB and ATP5PD and ATP5PF and ATP5ME and ATP5MG and ATP5MC2 and ATP5MF) or (ATP5MC3 and NSF and ATP5PB and ATP5PD and ATP5ME and ATP5MG and ATP5PF and ATP5MF) or (NSF and ATP5PD and ATP5ME and ATP5PB and ATP5MG and ATP5MC2 and ATP5MF and ATP5PF) or (ATP5MG and ATP5MC2 and NSF and ATP5PD and ATP5MF and ATP5PB and ATP5PF and ATP5ME) or (ATP5MC2 and NSF and ATP5MF and ATP5PD and ATP5ME and ATP5PB and ATP5MG and ATP5PF) or (ATP5MG and NSF and ATP5PD and ATP5MF and ATP5MC2 and ATP5PB and ATP5PF and ATP5ME) or (ATP5MG and NSF and ATP5PD and ATP5PB and ATP5MF and ATP5PF and ATP5MC1 and ATP5ME) or (ATP5MC3 and ATP5MG and NSF and ATP5PD and ATP5PB and ATP5MF and ATP5PF and ATP5ME) or (NSF and ATP5PF and ATP5PB and ATP5PD and ATP5ME and ATP5MG and ATP5MF and ATP5MC3) or (ATP5MC3 and NSF and ATP5PD and ATP5ME and ATP5PB and ATP5MG and ATP5MF and ATP5PF) or (ATP5MC2 and NSF and ATP5PB and ATP5PD and ATP5ME and ATP5MG and ATP5PF and ATP5MF) or (ATP5MG and NSF and ATP5PD and ATP5MF and ATP5PB and ATP5PF and ATP5MC1 and ATP5ME) or (NSF and ATP5PD and ATP5MC1 and ATP5ME and ATP5PB and ATP5MG and ATP5PF and ATP5MF) or (ATP5MC3 and NSF and ATP5MF and ATP5PB and ATP5PD and ATP5ME and ATP5MG and ATP5PF) or (ATP5MC2 and NSF and ATP5PB and ATP5PD and ATP5ME and ATP5MG and ATP5MF and ATP5PF) or (NSF and ATP5PB and ATP5PD and ATP5ME and ATP5MG and ATP5MF and ATP5PF and ATP5MC3) or (ATP5MG and NSF and ATP5PD and ATP5MF and ATP5PB and ATP5PF and ATP5ME and ATP5MC3) or (ATP5MC3 and NSF and ATP5PF and ATP5PD and ATP5ME and ATP5PB and ATP5MG and ATP5MF) or (ATP5MG and NSF and ATP5PD and ATP5PB and ATP5MF and ATP5PF and ATP5MC1 and ATP5ME) or (ATP5MG and NSF and ATP5PD and ATP5PF and ATP5MF and ATP5MC2 and ATP5PB and ATP5ME) or (ATP5MG and NSF and ATP5MC1 and ATP5PD and ATP5MF and ATP5PF and ATP5ME and ATP5PB) or (NSF and ATP5PB and ATP5PD and ATP5ME and ATP5MG and ATP5MC2 and ATP5MF and ATP5PF) or (NSF and ATP5MF and ATP5PF and ATP5PB and ATP5PD and ATP5MC1 and ATP5ME and ATP5MG) or (NSF and ATP5PF and ATP5PD and ATP5ME and ATP5PB and ATP5MG and ATP5MF and ATP5MC3) or (ATP5MC3 and NSF and ATP5MF and ATP5PB and ATP5PD and ATP5ME and ATP5MG and ATP5PF) or (ATP5MG and ATP5MC2 and NSF and ATP5PD and ATP5PF and ATP5MF and ATP5ME and ATP5PB) or (NSF and ATP5MF and ATP5PD and ATP5ME and ATP5PB and ATP5MG and ATP5PF and ATP5MC3) or (ATP5MG and NSF and ATP5PD and ATP5MF and ATP5PB and ATP5PF and ATP5MC3 and ATP5ME) or (ATP5MG and NSF and ATP5PD and ATP5MF and ATP5PB and ATP5PF and ATP5MC1 and ATP5ME) or (ATP5MG and ATP5MC2 and NSF and ATP5PD and ATP5PB and ATP5MF and ATP5PF and ATP5ME) or (ATP5MC3 and ATP5MG and NSF and ATP5PD and ATP5MF and ATP5PB and ATP5PF and ATP5ME) or (ATP5MG and NSF and ATP5PD and ATP5PF and ATP5MF and ATP5ME and ATP5MC3 and ATP5PB) or (ATP5MC2 and NSF and ATP5PD and ATP5PF and ATP5ME and ATP5PB and ATP5MG and ATP5MF) or (ATP5MC2 and NSF and ATP5MF and ATP5PB and ATP5PF and ATP5PD and ATP5ME and ATP5MG) or (ATP5MC3 and NSF and ATP5PD and ATP5ME and ATP5PB and ATP5MG and ATP5PF and ATP5MF) or (NSF and ATP5PF and ATP5PB and ATP5PD and ATP5ME and ATP5MC3 and ATP5MG and ATP5MF) or (NSF and ATP5PF and ATP5PD and ATP5ME and ATP5MC3 and ATP5PB and ATP5MG and ATP5MF) or (ATP5MG and NSF and ATP5PD and ATP5MF and ATP5MC3 and ATP5PF and ATP5ME and ATP5PB) or (ATP5MG and NSF and ATP5MC1 and ATP5PF and ATP5PD and ATP5MF and ATP5ME and ATP5PB) or (ATP5MG and NSF and ATP5PD and ATP5PB and ATP5MF and ATP5MC1 and ATP5PF and ATP5ME) or (ATP5MG and NSF and ATP5PD and ATP5PF and ATP5MF and ATP5ME and ATP5MC3 and ATP5PB) or (ATP5MC3 and ATP5MG and NSF and ATP5PD and ATP5MF and ATP5PB and ATP5PF and ATP5ME) or (ATP5MG and NSF and ATP5MC1 and ATP5PB and ATP5PD and ATP5MF and ATP5PF and ATP5ME) or (ATP5MG and NSF and ATP5PD and ATP5MF and ATP5PB and ATP5MC1 and ATP5PF and ATP5ME) or (NSF and ATP5MF and ATP5PD and ATP5ME and ATP5PB and ATP5MG and ATP5PF and ATP5MC3) or (NSF and ATP5PB and ATP5PD and ATP5ME and ATP5MG and ATP5MC3 and ATP5MF and ATP5PF) or (ATP5MG and ATP5MC2 and NSF and ATP5PD and ATP5MF and ATP5PF and ATP5ME and ATP5PB) or (ATP5MG and NSF and ATP5PD and ATP5PB and ATP5PF and ATP5MF and ATP5ME and ATP5MC3) or (ATP5MC3 and NSF and ATP5MF and ATP5PF and ATP5PD and ATP5ME and ATP5PB and ATP5MG) or (NSF and ATP5PB and ATP5PF and ATP5PD and ATP5ME and ATP5MG and ATP5MC3 and ATP5MF) or (ATP5MG and NSF and ATP5PD and ATP5MF and ATP5PF and ATP5MC3 and ATP5ME and ATP5PB) or (ATP5MC3 and ATP5MG and NSF and ATP5PD and ATP5PB and ATP5MF and ATP5PF and ATP5ME) or (ATP5MG and NSF and ATP5MC1 and ATP5PD and ATP5PF and ATP5MF and ATP5ME and ATP5PB) or (NSF and ATP5MF and ATP5PB and ATP5PD and ATP5ME and ATP5MG and ATP5MC3 and ATP5PF) or (ATP5MG and NSF and ATP5PD and ATP5PB and ATP5MF and ATP5MC3 and ATP5PF and ATP5ME) or (ATP5MG and NSF and ATP5PD and ATP5MF and ATP5PF and ATP5MC3 and ATP5ME and ATP5PB) or (ATP5MG and NSF and ATP5MC1 and ATP5PF and ATP5MF and ATP5PD and ATP5ME and ATP5PB) or (ATP5MC2 and NSF and ATP5PB and ATP5PD and ATP5ME and ATP5MG and ATP5MF and ATP5PF) or (ATP5MG and ATP5MC2 and NSF and ATP5PD and ATP5MF and ATP5PB and ATP5PF and ATP5ME) or (NSF and ATP5PB and ATP5PD and ATP5ME and ATP5MG and ATP5MC2 and ATP5MF and ATP5PF) or (NSF and ATP5PB and ATP5PD and ATP5ME and ATP5MC3 and ATP5MG and ATP5PF and ATP5MF) or (ATP5MG and NSF and ATP5PD and ATP5MF and ATP5PF and ATP5MC1 and ATP5ME and ATP5PB) or (ATP5MG and NSF and ATP5PD and ATP5MF and ATP5PF and ATP5ME and ATP5MC3 and ATP5PB) or (ATP5MG and NSF and ATP5PD and ATP5MF and ATP5MC2 and ATP5PB and ATP5PF and ATP5ME) or (NSF and ATP5PB and ATP5PD and ATP5ME and ATP5MC3 and ATP5MG and ATP5MF and ATP5PF) or (ATP5MG and NSF and ATP5PD and ATP5PB and ATP5PF and ATP5MF and ATP5ME and ATP5MC3) or (ATP5MG and NSF and ATP5MC1 and ATP5PD and ATP5MF and ATP5PB and ATP5PF and ATP5ME) or (ATP5MG and NSF and ATP5PD and ATP5MF and ATP5PF and ATP5ME and ATP5MC3 and ATP5PB) or (ATP5MG and NSF and ATP5PD and ATP5MF and ATP5PB and ATP5MC2 and ATP5PF and ATP5ME) or (NSF and ATP5PD and ATP5MC1 and ATP5ME and ATP5PB and ATP5MG and ATP5MF and ATP5PF) or (ATP5MG and ATP5MC2 and NSF and ATP5PD and ATP5PB and ATP5MF and ATP5PF and ATP5ME) or (ATP5MC3 and NSF and ATP5PB and ATP5PD and ATP5PF and ATP5ME and ATP5MG and ATP5MF) or (NSF and ATP5MF and ATP5PB and ATP5PD and ATP5ME and ATP5MC3 and ATP5MG and ATP5PF) or (NSF and ATP5PD and ATP5MC1 and ATP5ME and ATP5PB and ATP5MG and ATP5MF and ATP5PF) or (NSF and ATP5MF and ATP5PB and ATP5PD and ATP5MC1 and ATP5ME and ATP5MG and ATP5PF) or (ATP5MG and NSF and ATP5MC1 and ATP5PD and ATP5MF and ATP5PB and ATP5PF and ATP5ME) or (ATP5MG and NSF and ATP5MC1 and ATP5PD and ATP5PB and ATP5PF and ATP5MF and ATP5ME) or (ATP5MC3 and NSF and ATP5MF and ATP5PF and ATP5PB and ATP5PD and ATP5ME and ATP5MG) or (ATP5MG and NSF and ATP5PD and ATP5MF and ATP5PF and ATP5ME and ATP5MC3 and ATP5PB) or (ATP5MG and NSF and ATP5MC1 and ATP5PD and ATP5PB and ATP5MF and ATP5PF and ATP5ME) or (ATP5MG and NSF and ATP5PD and ATP5PB and ATP5MF and ATP5PF and ATP5MC1 and ATP5ME) or (ATP5MC3 and ATP5MG and NSF and ATP5PD and ATP5MF and ATP5PB and ATP5PF and ATP5ME) or (ATP5MG and NSF and ATP5PD and ATP5PB and ATP5MF and ATP5PF and ATP5ME and ATP5MC3) or (NSF and ATP5PB and ATP5PF and ATP5PD and ATP5ME and ATP5MG and ATP5MC2 and ATP5MF) or (ATP5MC3 and NSF and ATP5PB and ATP5PD and ATP5PF and ATP5ME and ATP5MG and ATP5MF) or (ATP5MC2 and NSF and ATP5MF and ATP5PF and ATP5PB and ATP5PD and ATP5ME and ATP5MG) or (ATP5MG and ATP5MC2 and NSF and ATP5PD and ATP5PF and ATP5MF and ATP5ME and ATP5PB) or (NSF and ATP5MF and ATP5PB and ATP5PD and ATP5ME and ATP5MC3 and ATP5MG and ATP5PF) or (ATP5MG and NSF and ATP5PD and ATP5PB and ATP5MF and ATP5PF and ATP5MC1 and ATP5ME) or (ATP5MC2 and NSF and ATP5PB and ATP5PD and ATP5ME and ATP5MG and ATP5PF and ATP5MF) or (ATP5MG and NSF and ATP5PD and ATP5MF and ATP5PB and ATP5PF and ATP5MC1 and ATP5ME) or (ATP5MG and NSF and ATP5MC1 and ATP5PD and ATP5MF and ATP5PB and ATP5PF and ATP5ME) or (ATP5MG and NSF and ATP5PD and ATP5MF and ATP5MC2 and ATP5PF and ATP5ME and ATP5PB) or (ATP5MC3 and NSF and ATP5PB and ATP5PD and ATP5ME and ATP5MG and ATP5PF and ATP5MF) or (ATP5MG and NSF and ATP5PD and ATP5MF and ATP5MC2 and ATP5PF and ATP5ME and ATP5PB) or (NSF and ATP5PB and ATP5PD and ATP5MC1 and ATP5ME and ATP5MG and ATP5MF and ATP5PF) or (ATP5MG and NSF and ATP5PD and ATP5MF and ATP5PB and ATP5PF and ATP5ME and ATP5MC3) or (ATP5MG and NSF and ATP5PD and ATP5MF and ATP5MC2 and ATP5PB and ATP5PF and ATP5ME) or (NSF and ATP5PD and ATP5PF and ATP5ME and ATP5PB and ATP5MG and ATP5MC2 and ATP5MF) or (ATP5MG and ATP5MC2 and NSF and ATP5PD and ATP5PB and ATP5PF and ATP5MF and ATP5ME) or (ATP5MG and NSF and ATP5PD and ATP5PB and ATP5PF and ATP5MF and ATP5ME and ATP5MC3) or (ATP5MG and NSF and ATP5PD and ATP5MF and ATP5MC3 and ATP5PF and ATP5ME and ATP5PB) or (ATP5MG and ATP5MC2 and NSF and ATP5PD and ATP5PF and ATP5PB and ATP5MF and ATP5ME) or (NSF and ATP5PB and ATP5PD and ATP5ME and ATP5MG and ATP5PF and ATP5MC3 and ATP5MF) or (ATP5MG and NSF and ATP5PD and ATP5PF and ATP5MF and ATP5PB and ATP5ME and ATP5MC3) or (NSF and ATP5PD and ATP5ME and ATP5PB and ATP5MG and ATP5MC3 and ATP5MF and ATP5PF) or (NSF and ATP5PD and ATP5MC1 and ATP5ME and ATP5PB and ATP5MG and ATP5PF and ATP5MF) or (ATP5MG and NSF and ATP5PD and ATP5PB and ATP5PF and ATP5MF and ATP5ME and ATP5MC3) or (ATP5MG and NSF and ATP5PD and ATP5PB and ATP5MC2 and ATP5PF and ATP5MF and ATP5ME) or (ATP5MC3 and NSF and ATP5PD and ATP5ME and ATP5PB and ATP5MG and ATP5MF and ATP5PF) or (ATP5MG and NSF and ATP5MC1 and ATP5PB and ATP5PD and ATP5PF and ATP5MF and ATP5ME) or (ATP5MC2 and NSF and ATP5PF and ATP5PB and ATP5PD and ATP5ME and ATP5MG and ATP5MF) or (ATP5MG and NSF and ATP5PD and ATP5PF and ATP5MF and ATP5MC3 and ATP5ME and ATP5PB) or (NSF and ATP5PB and ATP5PD and ATP5MC1 and ATP5ME and ATP5MG and ATP5PF and ATP5MF) or (ATP5MC3 and NSF and ATP5MF and ATP5PB and ATP5PF and ATP5PD and ATP5ME and ATP5MG) or (ATP5MG and NSF and ATP5PD and ATP5PB and ATP5PF and ATP5MF and ATP5MC3 and ATP5ME) or (ATP5MG and NSF and ATP5MC1 and ATP5PD and ATP5MF and ATP5PF and ATP5ME and ATP5PB) or (NSF and ATP5MF and ATP5PB and ATP5PD and ATP5ME and ATP5MG and ATP5MC2 and ATP5PF) or (ATP5MG and NSF and ATP5PD and ATP5PB and ATP5MF and ATP5MC2 and ATP5PF and ATP5ME) or (ATP5MG and NSF and ATP5PD and ATP5MF and ATP5PB and ATP5PF and ATP5MC1 and ATP5ME) or (ATP5MG and ATP5MC2 and NSF and ATP5PD and ATP5MF and ATP5PF and ATP5ME and ATP5PB) or (ATP5MG and NSF and ATP5MC1 and ATP5MF and ATP5PD and ATP5PF and ATP5ME and ATP5PB) or (NSF and ATP5PF and ATP5PD and ATP5ME and ATP5PB and ATP5MG and ATP5MC2 and ATP5MF) or (ATP5MG and NSF and ATP5PD and ATP5MF and ATP5MC2 and ATP5PB and ATP5PF and ATP5ME) or (ATP5MC3 and ATP5MG and NSF and ATP5PD and ATP5PB and ATP5PF and ATP5MF and ATP5ME) or (ATP5MG and NSF and ATP5MC1 and ATP5PB and ATP5PF and ATP5PD and ATP5MF and ATP5ME) or (ATP5MG and NSF and ATP5PD and ATP5MF and ATP5MC1 and ATP5PF and ATP5ME and ATP5PB) or (ATP5MC3 and ATP5MG and NSF and ATP5PD and ATP5MF and ATP5PF and ATP5ME and ATP5PB) or (NSF and ATP5PB and ATP5PD and ATP5ME and ATP5MG and ATP5MC2 and ATP5MF and ATP5PF) or (ATP5MC3 and ATP5MG and NSF and ATP5PD and ATP5PF and ATP5MF and ATP5ME and ATP5PB) or (ATP5MG and NSF and ATP5PD and ATP5MF and ATP5MC3 and ATP5PF and ATP5ME and ATP5PB) or (ATP5MG and NSF and ATP5PD and ATP5PB and ATP5MF and ATP5MC3 and ATP5PF and ATP5ME) or (ATP5MG and NSF and ATP5PD and ATP5PF and ATP5MF and ATP5ME and ATP5MC3 and ATP5PB) or (ATP5MG and NSF and ATP5PD and ATP5MF and ATP5PB and ATP5PF and ATP5ME and ATP5MC3) or (NSF and ATP5PB and ATP5PD and ATP5ME and ATP5MG and ATP5MF and ATP5PF and ATP5MC3) or (NSF and ATP5MF and ATP5PB and ATP5PD and ATP5PF and ATP5ME and ATP5MG and ATP5MC2) or (ATP5MG and NSF and ATP5MC1 and ATP5PD and ATP5MF and ATP5PF and ATP5ME and ATP5PB) or (NSF and ATP5PB and ATP5PD and ATP5PF and ATP5MC1 and ATP5ME and ATP5MG and ATP5MF) or (ATP5MG and NSF and ATP5MC1 and ATP5PD and ATP5PB and ATP5MF and ATP5PF and ATP5ME) or (ATP5MG and NSF and ATP5PD and ATP5MF and ATP5PF and ATP5MC2 and ATP5ME and ATP5PB) or (ATP5MG and NSF and ATP5MC1 and ATP5PD and ATP5PB and ATP5MF and ATP5PF and ATP5ME) or (NSF and ATP5PB and ATP5PD and ATP5PF and ATP5ME and ATP5MC3 and ATP5MG and ATP5MF) or (NSF and ATP5PD and ATP5ME and ATP5MC3 and ATP5PB and ATP5MG and ATP5MF and ATP5PF) or (ATP5MG and NSF and ATP5MC1 and ATP5PD and ATP5MF and ATP5PF and ATP5ME and ATP5PB) or (NSF and ATP5PB and ATP5PF and ATP5PD and ATP5ME and ATP5MG and ATP5MF and ATP5MC3) or (ATP5MG and NSF and ATP5PD and ATP5MC2 and ATP5PB and ATP5MF and ATP5PF and ATP5ME) or (NSF and ATP5PD and ATP5ME and ATP5MC3 and ATP5PB and ATP5MG and ATP5PF and ATP5MF) or (ATP5MG and NSF and ATP5PD and ATP5MF and ATP5PB and ATP5MC3 and ATP5PF and ATP5ME) or (ATP5MC3 and ATP5MG and NSF and ATP5PD and ATP5MF and ATP5PB and ATP5PF and ATP5ME) or (ATP5MG and NSF and ATP5PD and ATP5PB and ATP5MF and ATP5MC3 and ATP5PF and ATP5ME) or (ATP5MC2 and NSF and ATP5MF and ATP5PD and ATP5PF and ATP5ME and ATP5PB and ATP5MG) or (ATP5MG and NSF and ATP5PD and ATP5MF and ATP5PB and ATP5MC3 and ATP5PF and ATP5ME) or (NSF and ATP5PB and ATP5PD and ATP5ME and ATP5MC3 and ATP5MG and ATP5MF and ATP5PF) or (ATP5MC3 and ATP5MG and NSF and ATP5PD and ATP5MF and ATP5PB and ATP5PF and ATP5ME) or (ATP5MG and NSF and ATP5PD and ATP5MF and ATP5PF and ATP5MC1 and ATP5ME and ATP5PB) or (ATP5MG and NSF and ATP5PD and ATP5MF and ATP5PB and ATP5PF and ATP5MC1 and ATP5ME) or (NSF and ATP5PB and ATP5PD and ATP5MC1 and ATP5ME and ATP5MG and ATP5PF and ATP5MF) or (ATP5MG and NSF and ATP5PD and ATP5MF and ATP5PB and ATP5PF and ATP5MC1 and ATP5ME) or (ATP5MG and ATP5MC2 and NSF and ATP5PD and ATP5MF and ATP5PF and ATP5ME and ATP5PB) or (ATP5MG and NSF and ATP5PD and ATP5MF and ATP5MC3 and ATP5PF and ATP5ME and ATP5PB) or (ATP5MG and NSF and ATP5PD and ATP5MF and ATP5PB and ATP5MC2 and ATP5PF and ATP5ME) or (ATP5MG and NSF and ATP5PD and ATP5MF and ATP5MC2 and ATP5PF and ATP5ME and ATP5PB) or (ATP5MG and NSF and ATP5PD and ATP5PB and ATP5PF and ATP5MF and ATP5MC3 and ATP5ME) or (ATP5MG and ATP5MC2 and NSF and ATP5PD and ATP5PB and ATP5PF and ATP5MF and ATP5ME) or (ATP5MC3 and ATP5MG and NSF and ATP5PD and ATP5MF and ATP5PB and ATP5PF and ATP5ME) or (ATP5MC3 and NSF and ATP5PF and ATP5PB and ATP5PD and ATP5ME and ATP5MG and ATP5MF) or (NSF and ATP5PD and ATP5ME and ATP5MC3 and ATP5PB and ATP5MG and ATP5MF and ATP5PF) or (ATP5MC2 and NSF and ATP5PB and ATP5PF and ATP5PD and ATP5ME and ATP5MG and ATP5MF) or (ATP5MG and NSF and ATP5MC1 and ATP5MF and ATP5PD and ATP5PF and ATP5ME and ATP5PB) or (ATP5MC3 and NSF and ATP5MF and ATP5PB and ATP5PD and ATP5ME and ATP5MG and ATP5PF) or (NSF and ATP5MF and ATP5PB and ATP5PD and ATP5ME and ATP5MG and ATP5MC2 and ATP5PF) or (ATP5MG and NSF and ATP5MC1 and ATP5MF and ATP5PB and ATP5PD and ATP5PF and ATP5ME) or (ATP5MG and NSF and ATP5MC1 and ATP5MF and ATP5PB and ATP5PD and ATP5PF and ATP5ME) or (ATP5MG and NSF and ATP5MC1 and ATP5PD and ATP5MF and ATP5PB and ATP5PF and ATP5ME) or (ATP5MC3 and NSF and ATP5MF and ATP5PD and ATP5ME and ATP5PB and ATP5MG and ATP5PF) or (ATP5MC2 and NSF and ATP5PB and ATP5PF and ATP5PD and ATP5ME and ATP5MG and ATP5MF) or (ATP5MC3 and NSF and ATP5PB and ATP5PD and ATP5ME and ATP5MG and ATP5MF and ATP5PF) or (NSF and ATP5PD and ATP5MC1 and ATP5ME and ATP5PB and ATP5MG and ATP5MF and ATP5PF) or (ATP5MG and NSF and ATP5MC1 and ATP5PB and ATP5PD and ATP5MF and ATP5PF and ATP5ME) or (NSF and ATP5PB and ATP5PD and ATP5ME and ATP5MG and ATP5MC2 and ATP5PF and ATP5MF) or (NSF and ATP5PD and ATP5ME and ATP5MC3 and ATP5PB and ATP5MG and ATP5PF and ATP5MF) or (ATP5MC2 and NSF and ATP5PB and ATP5PD and ATP5ME and ATP5MG and ATP5MF and ATP5PF) or (NSF and ATP5MF and ATP5PF and ATP5PB and ATP5PD and ATP5ME and ATP5MG and ATP5MC2) or (NSF and ATP5PB and ATP5PD and ATP5MC1 and ATP5ME and ATP5MG and ATP5MF and ATP5PF) or (NSF and ATP5PB and ATP5PD and ATP5ME and ATP5MG and ATP5MF and ATP5PF and ATP5MC3) or (NSF and ATP5PF and ATP5PD and ATP5MC1 and ATP5ME and ATP5PB and ATP5MG and ATP5MF) or (ATP5MG and NSF and ATP5MC1 and ATP5PD and ATP5PF and ATP5MF and ATP5ME and ATP5PB) or (ATP5MG and NSF and ATP5PD and ATP5MF and ATP5PB and ATP5MC3 and ATP5PF and ATP5ME) or (ATP5MG and NSF and ATP5MC1 and ATP5PD and ATP5PF and ATP5PB and ATP5MF and ATP5ME) or (ATP5MG and NSF and ATP5PD and ATP5MF and ATP5PB and ATP5MC2 and ATP5PF and ATP5ME) or (ATP5MC2 and NSF and ATP5PB and ATP5PD and ATP5PF and ATP5ME and ATP5MG and ATP5MF) or (ATP5MG and NSF and ATP5MC1 and ATP5MF and ATP5PD and ATP5PF and ATP5ME and ATP5PB) or (ATP5MC3 and ATP5MG and NSF and ATP5PD and ATP5PB and ATP5PF and ATP5MF and ATP5ME) or (ATP5MG and NSF and ATP5PD and ATP5PB and ATP5PF and ATP5MF and ATP5MC1 and ATP5ME) or (ATP5MC3 and ATP5MG and NSF and ATP5PD and ATP5PB and ATP5MF and ATP5PF and ATP5ME) or (ATP5MC2 and NSF and ATP5PD and ATP5ME and ATP5PB and ATP5MG and ATP5MF and ATP5PF) or (ATP5MG and NSF and ATP5PD and ATP5PF and ATP5MF and ATP5MC1 and ATP5ME and ATP5PB) or (NSF and ATP5PD and ATP5ME and ATP5PB and ATP5MG and ATP5MF and ATP5PF and ATP5MC3) or (ATP5MG and NSF and ATP5PD and ATP5MF and ATP5PF and ATP5ME and ATP5MC3 and ATP5PB) or (ATP5MG and ATP5MC2 and NSF and ATP5PD and ATP5MF and ATP5PB and ATP5PF and ATP5ME) or (ATP5MC3 and ATP5MG and NSF and ATP5PD and ATP5MF and ATP5PF and ATP5ME and ATP5PB) or (NSF and ATP5PB and ATP5PD and ATP5PF and ATP5MC1 and ATP5ME and ATP5MG and ATP5MF) or (ATP5MG and NSF and ATP5PD and ATP5PB and ATP5MF and ATP5PF and ATP5MC3 and ATP5ME) or (ATP5MG and NSF and ATP5MC1 and ATP5PD and ATP5PB and ATP5MF and ATP5PF and ATP5ME) or (ATP5MG and ATP5MC2 and NSF and ATP5PD and ATP5MF and ATP5PB and ATP5PF and ATP5ME) or (ATP5MG and NSF and ATP5PD and ATP5MF and ATP5PB and ATP5MC2 and ATP5PF and ATP5ME) or (NSF and ATP5MF and ATP5PB and ATP5PF and ATP5PD and ATP5MC1 and ATP5ME and ATP5MG) or (ATP5MG and NSF and ATP5MC1 and ATP5PB and ATP5PD and ATP5PF and ATP5MF and ATP5ME) or (ATP5MG and NSF and ATP5PD and ATP5PB and ATP5MF and ATP5PF and ATP5ME and ATP5MC3) or (ATP5MC3 and ATP5MG and NSF and ATP5PD and ATP5PB and ATP5MF and ATP5PF and ATP5ME) or (ATP5MG and NSF and ATP5PD and ATP5MC2 and ATP5PF and ATP5MF and ATP5ME and ATP5PB) or (ATP5MG and NSF and ATP5MC1 and ATP5MF and ATP5PB and ATP5PD and ATP5PF and ATP5ME) or (ATP5MG and NSF and ATP5MC1 and ATP5MF and ATP5PB and ATP5PD and ATP5PF and ATP5ME) or (ATP5MG and NSF and ATP5PD and ATP5MF and ATP5MC2 and ATP5PF and ATP5ME and ATP5PB) or (ATP5MG and NSF and ATP5PD and ATP5MF and ATP5PB and ATP5PF and ATP5ME and ATP5MC3) or (ATP5MC3 and ATP5MG and NSF and ATP5PD and ATP5MF and ATP5PF and ATP5ME and ATP5PB) or (ATP5MC2 and NSF and ATP5PB and ATP5PD and ATP5ME and ATP5MG and ATP5PF and ATP5MF) or (NSF and ATP5MF and ATP5PB and ATP5PD and ATP5PF and ATP5MC1 and ATP5ME and ATP5MG) or (NSF and ATP5MF and ATP5PD and ATP5PF and ATP5ME and ATP5PB and ATP5MG and ATP5MC3) or (ATP5MG and NSF and ATP5PD and ATP5MF and ATP5PB and ATP5PF and ATP5ME and ATP5MC3) or (ATP5MG and NSF and ATP5PD and ATP5PB and ATP5MF and ATP5MC2 and ATP5PF and ATP5ME) or (ATP5MG and NSF and ATP5PD and ATP5MF and ATP5PF and ATP5MC1 and ATP5ME and ATP5PB) or (ATP5MG and NSF and ATP5PD and ATP5MF and ATP5PB and ATP5MC3 and ATP5PF and ATP5ME) or (ATP5MC3 and ATP5MG and NSF and ATP5PD and ATP5PF and ATP5MF and ATP5ME and ATP5PB) or (ATP5MC3 and ATP5MG and NSF and ATP5PD and ATP5MF and ATP5PB and ATP5PF and ATP5ME) or (ATP5MG and ATP5MC2 and NSF and ATP5PD and ATP5MF and ATP5PF and ATP5ME and ATP5PB) or (ATP5MC3 and NSF and ATP5PB and ATP5PD and ATP5PF and ATP5ME and ATP5MG and ATP5MF) or (ATP5MC3 and NSF and ATP5PB and ATP5PD and ATP5ME and ATP5MG and ATP5MF and ATP5PF) or (NSF and ATP5MF and ATP5PB and ATP5PD and ATP5ME and ATP5MG and ATP5MC2 and ATP5PF) or (NSF and ATP5PB and ATP5PD and ATP5PF and ATP5ME and ATP5MC3 and ATP5MG and ATP5MF) or (ATP5MG and NSF and ATP5PD and ATP5MF and ATP5PB and ATP5PF and ATP5ME and ATP5MC3) or (ATP5MG and ATP5MC2 and NSF and ATP5PD and ATP5MF and ATP5PF and ATP5ME and ATP5PB) or (ATP5MG and NSF and ATP5PD and ATP5PB and ATP5MF and ATP5PF and ATP5ME and ATP5MC3) or (NSF and ATP5MF and ATP5PB and ATP5PD and ATP5PF and ATP5MC1 and ATP5ME and ATP5MG) or (ATP5MC2 and NSF and ATP5PB and ATP5PD and ATP5PF and ATP5ME and ATP5MG and ATP5MF) or (ATP5MG and NSF and ATP5PD and ATP5MC2 and ATP5PF and ATP5MF and ATP5ME and ATP5PB) or (ATP5MG and NSF and ATP5MC1 and ATP5PD and ATP5PB and ATP5MF and ATP5PF and ATP5ME) or (ATP5MG and ATP5MC2 and NSF and ATP5PD and ATP5PB and ATP5MF and ATP5PF and ATP5ME) or (NSF and ATP5MF and ATP5PB and ATP5PD and ATP5ME and ATP5MG and ATP5MC2 and ATP5PF) or (ATP5MC3 and NSF and ATP5PF and ATP5PD and ATP5ME and ATP5PB and ATP5MG and ATP5MF) or (ATP5MG and NSF and ATP5MC1 and ATP5PB and ATP5PD and ATP5PF and ATP5MF and ATP5ME) or (ATP5MG and NSF and ATP5MC1 and ATP5PD and ATP5MF and ATP5PB and ATP5PF and ATP5ME) or (ATP5MG and NSF and ATP5MC1 and ATP5PB and ATP5MF and ATP5PD and ATP5PF and ATP5ME) or (ATP5MG and NSF and ATP5PD and ATP5PB and ATP5PF and ATP5MF and ATP5MC1 and ATP5ME) or (ATP5MG and NSF and ATP5PD and ATP5MF and ATP5PB and ATP5PF and ATP5ME and ATP5MC3) or (ATP5MC2 and NSF and ATP5MF and ATP5PB and ATP5PD and ATP5PF and ATP5ME and ATP5MG) or (NSF and ATP5PF and ATP5PD and ATP5ME and ATP5PB and ATP5MG and ATP5MC2 and ATP5MF) or (ATP5MG and NSF and ATP5MC1 and ATP5MF and ATP5PD and ATP5PF and ATP5ME and ATP5PB) or (ATP5MG and NSF and ATP5PD and ATP5PB and ATP5MC2 and ATP5MF and ATP5PF and ATP5ME) or (ATP5MC3 and ATP5MG and NSF and ATP5PD and ATP5MF and ATP5PB and ATP5PF and ATP5ME) or (NSF and ATP5PD and ATP5ME and ATP5PB and ATP5MG and ATP5MF and ATP5MC3 and ATP5PF) or (ATP5MG and ATP5MC2 and NSF and ATP5PD and ATP5MF and ATP5PF and ATP5ME and ATP5PB) or (ATP5MC2 and NSF and ATP5PB and ATP5PD and ATP5ME and ATP5MG and ATP5MF and ATP5PF) or (NSF and ATP5MF and ATP5PB and ATP5PD and ATP5PF and ATP5ME and ATP5MG and ATP5MC3) or (ATP5MG and NSF and ATP5PD and ATP5PB and ATP5MF and ATP5MC3 and ATP5PF and ATP5ME) or (ATP5MC2 and NSF and ATP5PB and ATP5PD and ATP5ME and ATP5MG and ATP5MF and ATP5PF) or (NSF and ATP5PF and ATP5PD and ATP5ME and ATP5MC3 and ATP5PB and ATP5MG and ATP5MF) or (ATP5MC2 and NSF and ATP5MF and ATP5PF and ATP5PD and ATP5ME and ATP5PB and ATP5MG) or (NSF and ATP5PB and ATP5PD and ATP5ME and ATP5MG and ATP5MC2 and ATP5PF and ATP5MF) or (ATP5MG and NSF and ATP5MC1 and ATP5PD and ATP5PF and ATP5MF and ATP5ME and ATP5PB) or (ATP5MC2 and NSF and ATP5PD and ATP5ME and ATP5PB and ATP5MG and ATP5MF and ATP5PF) or (NSF and ATP5PB and ATP5PD and ATP5PF and ATP5ME and ATP5MG and ATP5MC3 and ATP5MF) or (NSF and ATP5MF and ATP5PB and ATP5PF and ATP5PD and ATP5ME and ATP5MG and ATP5MC2) or (NSF and ATP5MF and ATP5PD and ATP5PF and ATP5ME and ATP5PB and ATP5MG and ATP5MC2) or (NSF and ATP5PD and ATP5PF and ATP5MC1 and ATP5ME and ATP5PB and ATP5MG and ATP5MF) or (ATP5MC3 and ATP5MG and NSF and ATP5PD and ATP5MF and ATP5PB and ATP5PF and ATP5ME) or (ATP5MG and NSF and ATP5MC1 and ATP5PD and